MNXR187904: ribonuclease IX

Reaction: an mRNA fragment = mRNA + H2O
Not balanced or not checked.
EC numbers: 3.1.26.10 (ribonuclease IX)

The same reaction in each source database:
- ModelSEED rxn48283: H2O + mRNAs = mRNA-Fragments
